# XCR1
Type: protein
Organism: Homo sapiens
Identifier: P46094
Protein name: Chemokine XC receptor 1

Curated causal relations that act on it:
XCL1 (Lymphotactin) up-regulates XCR1 by binding.
  Evidence (PMID 10518929; Homo sapiens, lung): Scm-1 showed a high-affinity binding to xcr1 with a kd of 10 nm and induced vigorous chemotaxis and calcium mobilization in xcr1-transfected murine l1.2 cells.